MNXR203148: reaction in the MetaNetX namespace

Reaction: S-adenosyl-L-homocysteine (MNXM1102167) + NK13650 D (MNXM1411631) + H(+) (MNXM1) = S-adenosyl-L-methionine (MNXM1363767) + NK13650 B (MNXM1411630)
Mass and charge balanced.

The same reaction in each source database:
- Rhea 80259: NK13650 B + S-adenosyl-L-methionine = NK13650 D + S-adenosyl-L-homocysteine + H(+)
